Fetal cochlea
Organism: Homo sapiens
Source: UniProt tissue, tissue

Members (9):
ALDH7A1, GJA1, GRXCR1, TMC1, TMC2, TMPRSS3, TPRN, USH2A, ZFAND5